Reaction: Digalactosyldiacylglycerol (1-(9Z)-octadecenoyl,2-(9Z)-hexadecenoyl, 18:1(9Z)/16:1(9Z)) + 1,2-dihexadecanoyl-sn-glycerol = 1,2-Diacyl-3-beta-D-galactosyl-sn-glycerol (n-C16) + Monogalactosyldiacylglycerol (1-(9Z)-octadecenoyl,2-(9Z)-hexadecenoyl, 18:1(9Z)/16:1(9Z))
Not balanced or not checked.
Compounds:
- Digalactosyldiacylglycerol (1-(9Z)-octadecenoyl,2-(9Z)-hexadecenoyl, 18:1(9Z)/16:1(9Z)) (MNXM146384; biggM:dgdg1819Z1619Z)
- 1,2-dihexadecanoyl-sn-glycerol (MNXM3132; chebi:82929), C35H68O5, charge 0, SMILES CCCCCCCCCCCCCCCC(=O)OC[C@H](CO)OC(=O)CCCCCCCCCCCCCCC
- 1,2-Diacyl-3-beta-D-galactosyl-sn-glycerol (n-C16) (MNXM146470; biggM:mgdg160)
- Monogalactosyldiacylglycerol (1-(9Z)-octadecenoyl,2-(9Z)-hexadecenoyl, 18:1(9Z)/16:1(9Z)) (MNXM147159; biggM:mgdg1819Z1619Z)

The same reaction in each source database:
- BiGG: 1,2-Diacyl-sn-glycerol (dihexadecanoyl, n-C16:0) + Digalactosyldiacylglycerol (1-(9Z)-octadecenoyl,2-(9Z)-hexadecenoyl, 18:1(9Z)/16:1(9Z)) = 1,2-Diacyl-3-beta-D-galactosyl-sn-glycerol (n-C16) + Monogalactosyldiacylglycerol (1-(9Z)-octadecenoyl,2-(9Z)-hexadecenoyl, 18:1(9Z)/16:1(9Z))

Names: Galactolipid galactosyltransferase(18:1(9Z)/16:1(9Z))

Source identifiers: BiGG GGGT_OLE_HDE_4_c
MetaNetX MNXR157711
